Biosynthesis of Lipoxins (LX)

Organism: Homo sapiens
Source: Reactome R-HSA-2142700; GO: lipoxin biosynthetic process (GO:2001301)

Lipoxins A4 (LXA4) and B4 (LXB4), structurally characterized from human neutrophils incubated with 15-hydroperoxy-eicosatetraenoic acid (15-HpETE), each contain three hydroxyl moieties and a conjugated tetraene. The third hydroxyl of LXA4 is positioned at C-6, and of LXB4 at C-14. The action of arachidonate 5-lipoxygenase (ALOX5), in concert with an arachidonate 12-lipoxygenase (ALOX12) or arachidonate 15-lipoxygenase (ALOX15) activity, has been shown to produce lipoxins by three distinct pathways. Neutrophil ALOX5 can produce and secrete leukotriene A4 (LTA4) that is taken up by platelets, where it is acted upon by ALOX12 to form lipoxins. Likewise, ALOX15s can generate either 15-hydroperoxy-eicosatetraenoic acid (15-HpETE) or 15-hydro-eicosatetraenoic acid (15-HETE) that can be taken up by monocytes and neutrophils, where highly expressed ALOX5 uses it to generate lipoxins. Finally, aspirin acetylated prostaglandin G/H synthase 2 (PTGS2), rendered unable to synthesize prostaglandins, can act as a 15-lipoxygenase. This leads to the formation of 15R-HETE and culminates in creation of epi-lipoxins, which have altered stereochemistry at the C-15 hydroxyl but similar biological potency (Chiang et al. 2006, Buczynski et al. 2009, Vance & Vance 2008, Stsiapanava et al. 2017).
Evidence (PubMed): 16968948, 28827365, 19244215

Parent pathway: Biosynthesis of specialized proresolving mediators (SPMs)

Steps, following the curated links (steps without a link are placed after those that make their inputs):

1. 5S-HpETE is dehydrated to LTA4 by ALOX5
Inputs: 5S-HpETE
Outputs: LTA4 + H2O
Compartment: cytosol
Enzyme or catalyst: ALOX5:FLAP:LTC4S [nuclear envelope], oxidoreductase activity (active unit: p-S272-ALOX5) (EC 1)
In the second step of the formation of leukotriene A4 (LTA4) from arachidonate, arachidonate 5-lipoxygenase (ALOX5) converts 5S-hydroperoxyeicosatetranoic acid (5S-HpETE) to an allylic epoxide, leukotriene A4 (LTA4) (Rouzer et al. 1988, Rouzer & Samuelsson 1987, Rouzer et al. 1986).
Where:
  LTA4 = leukotriene A4(1-)
  ALOX5:FLAP:LTC4S = complex of FLAP trimer, LTC4S trimer, p-S272-ALOX5:Ca2+:Fe2+
  FLAP trimer = complex of 3 ALOX5AP
  LTC4S trimer = complex of 3 LTC4S
  p-S272-ALOX5:Ca2+:Fe2+ = complex of p-S272-ALOX5, 2 Ca2+, Fe2+
  p-S272-ALOX5: with O-phospho-L-serine at 272
Evidence (PubMed): 3006030, 3118366, 3164719
Follows, from another pathway: Oxidation of arachidonic acid to 5-HpETE (in Synthesis of Leukotrienes (LT) and Eoxins (EX))
Leads to: step 2
Leads on, in another pathway, to: LTA4 is hydrolysed to 6t-/6t,12epi-LTB4 (in Synthesis of Leukotrienes (LT) and Eoxins (EX)); LTA4 is converted to LTC4 by LTC4S (in Synthesis of Leukotrienes (LT) and Eoxins (EX)); LTA4 is hydrolyzed to LTB4 (in Synthesis of Leukotrienes (LT) and Eoxins (EX)); LTA4 is converted to EXA4 by ALOX15 (in Synthesis of Leukotrienes (LT) and Eoxins (EX))

2. LTA4 translocates from neutrophil cytosol to platelet cytosol
Inputs: LTA4
Outputs: LTA4
Compartment: cytosol
Leukotriene A4 (LTA4), produced by 5-lipoxygenase (ALOX5) in neutrophils, can be taken up by platelets where it is acted upon by 12-lipoxygenase (ALOX12) to form lipoxins (Samuelsson et al. 1987). The mechanism of translocation is unknown.
Evidence (PubMed): 2820055
Leads to: step 3, step 4

3. ALOX12 oxidises LTA4 to LXA4
Inputs: 2 LTA4 + O2 + 2 H2O
Outputs: 2 LXA4
Compartment: cytosol
Enzyme or catalyst: ALOX12:Fe2+, oxidoreductase activity, acting on single donors with incorporation of molecular oxygen, incorporation of two atoms of oxygen (EC 1.13.11)
Arachidonate 12-lipoxygenase, 12S-type (ALOX12) catalyses the conversion of leukotriene A4 (LTA4) into the lipoxin LXA4, which has its third hydroxyl positioned at C-6 (Romano et al. 1993, Serhan & Sheppard 1990). One of the reaction intermediates of this process might be 5S,6S-epoxy-15S-hydroxy-7E,9E,11Z,13E-eicosatetraenoic acid (5,6-Ep-15S-HETE) (Puustinen et al. 1986). However, its generation from LTA4 is unclear but it can be hydrolysed to form the lipoxins.
Where:
  LXA4 = lipoxin A4(1-)
  ALOX12:Fe2+ = complex of ALOX12, Fe2+
Evidence (PubMed): 8250832, 3770188, 2155925
Leads to: step 6

4. ALOX12 oxidises LTA4 to LXB4
Inputs: 2 LTA4 + O2 + 2 H2O
Outputs: 2 LXB4
Compartment: cytosol
Enzyme or catalyst: ALOX12:Fe2+, oxidoreductase activity, acting on single donors with incorporation of molecular oxygen, incorporation of two atoms of oxygen (EC 1.13.11)
Arachidonate 12-lipoxygenase, 12S-type (ALOX12) catalyses the conversion of leukotriene A4 (LTA4) into the lipoxin LXB4, which has it positioned at C-14 (Romano et al. 1993, Serhan & Sheppard 1990). One of the reaction intermediates of this process might be 5S,6S-epoxy-15S-hydroxy-7E,9E,11Z,13E-eicosatetraenoic acid (5,6-Ep-15S-HETE) (Puustinen et al. 1986). However, its generation from LTA4 is unclear but it can be hydrolysed to form the lipoxins.
Where:
  LXB4 = lipoxin B4(1-)
Evidence (PubMed): 8250832, 3770188, 2155925

5. ALOX5 oxidises 15S-HpETE to LXA4/B4
Inputs: O2 + 2 15S-HpETE
Outputs: 2 LXA4/B4
Compartment: cytosol
Enzyme or catalyst: ALOX5:FLAP:LTC4S [nuclear envelope], oxidoreductase activity, acting on single donors with incorporation of molecular oxygen, incorporation of two atoms of oxygen (active unit: p-S272-ALOX5:Ca2+:Fe2+) (EC 1.13.11)
Arachidonate 5-lipoxygenase (ALOX5) (Ueda et al. 1987) converts 15S-hydroperoxy-eicosatetraenoic acid (15S-HpETE) into lipoxin A4 (LXA4) and B4 (LXB4) (Serhan et al. 1984A, Serhan et al. 1984B). One of the reaction intermediates of this process might be 5S,6S-epoxy-15S-hydroxy-7E,9E,11Z,13E-eicosatetraenoic acid (5,6-Ep-15S-HETE) (Puustinen et al. 1986). However, its generation from LTA4 is unclear but it can be hydrolysed to form the lipoxins.
Where:
  LXA4/B4 = any of LXA4, LXB4
Evidence (PubMed): 3770188, 3579953, 6089195, 6422933
Follows, from another pathway: Arachidonate is oxidised to 15S-HpETE by ALOX15/15B (in Synthesis of 15-eicosatetraenoic acid derivatives)
Leads to: step 8, step 6

6. LXA4 is oxidised to 15k-LXA4 by HPGD
Inputs: LXA4 + NAD
Outputs: 15k-LXA4 + NADH + H+
Compartment: cytosol
Enzyme or catalyst: HPGD dimer, 15-hydroxyprostaglandin dehydrogenase (NAD+) activity (EC 1.1.1.141)
15-Hydroxyprostaglandin dehydrogenase (HPGD) converts lipoxin A4 (LXA4) to 15-oxo lipoxin A4 aka 15-keto-LXA4 (15k-LXA4) (Clish et al. 2000).
Where:
  15k-LXA4 = 15-oxolipoxin A4(1-)
  HPGD dimer = complex of 2 HPGD
Evidence (PubMed): 10837478
Leads to: step 7

7. 15k-LXA4 is reduced to dhk-LXA4 by PTGR1
Inputs: 15k-LXA4 + NADH + H+
Outputs: dhk-LXA4 + NAD
Compartment: cytosol
Enzyme or catalyst: PTGR1, 13-lipoxin reductase activity
Prostaglandin reductase 1 (PTGR1) aka LTB4DH, a 15-oxoprostaglandin 13-reductase (Yokomizo et al. 1996), metabolises 15-oxo lipoxin A4 aka 15-keto-LXA4 (15k-LXA4) to produce 13,14-dihydro-15-keto-Lipoxin A4 (dhk-LXA4). This reaction has been inferred from a reaction in pig (Clish et al. 2000).
Where:
  dhk-LXA4 = 13,14-dihydro-15-oxolipoxin A4(1-)
Evidence (PubMed): 8576264, 10837478

8. LXA4/B4 translocate from cytosol to extracellular region
Inputs: LXA4/B4 [cytosol]
Outputs: LXA4/B4 [extracellular region]
lipoxin A4 (LXA4) and B4 (LXB4) are released to the extracellular region by an unknown mechanism (Samuelsson et al. 1987).
Evidence (PubMed): 2820055
Leads on, in another pathway, to: FPR2 binds FPR2 ligands (in Formyl peptide receptors bind formyl peptides and many other ligands)

9. ALOX5 oxidises 15R-HETE to 15epi-LXA4/B4
Inputs: 15R-HETE + O2
Outputs: 15epi-LXA4/B4
Compartment: cytosol
Enzyme or catalyst: ALOX5:FLAP:LTC4S [nuclear envelope], oxidoreductase activity, acting on single donors with incorporation of molecular oxygen, incorporation of two atoms of oxygen (active unit: p-S272-ALOX5:Ca2+:Fe2+) (EC 1.13.11)
Arachidonate 5-lipoxygenase (ALOX5) converts 15R-hydro-eicosatetraenoic acid (15R-HETE) to the epi-lipoxins, 15epi-lipoxin A4 (15epi-LXA4) and 15epi-lipoxin B4 (15epi-LXB4) (Claria & Serhan 1995). These epi-lipoxins have altered configuration at the C-15 hydroxyl but similar biological potency.
Where:
  15epi-LXA4/B4 = any of 15epi-LXA4, 15epi-LXB4
  15epi-LXA4 = 6-epi-lipoxin A4
  15epi-LXB4 = 15-epi-lipoxin B4
Evidence (PubMed): 7568157
Follows, from another pathway: Arachidonate is oxidised to 15R-HETE by Acetyl-PTGS2 (in Synthesis of 15-eicosatetraenoic acid derivatives)

Participating genes (6): ALOX12, ALOX5, ALOX5AP, HPGD, LTC4S, PTGR1